Piroxicam (part 1 of 2)
Homo sapiens, Comparative Toxicogenomics Database, MeSH D010894

Piroxicam results in decreased expression of mRNA:
- AARS1, ABCD3, ADIPOR2, AGFG1, AIMP1, AKAP12, AKR7A2, ALDH1A3, ANP32A, APLP2, ARHGEF2, ASF1A, ASPM, ATAD2, ATF3, ATF4, ATP1B1, ATP2A2, ATP6V1D, AURKA, BAG5, BARD1, BAZ1A, BCAR3, BCCIP, BRCC3, BTG1, BUB1B, CACYBP, CADM1, CALM1, CAPG, CAPN7, CAPZA2, CAV1, CCN2, CCNA2, CCNB2, CCNC, CCND3, CDC25A, CDC45, CDCA3, CDCA8, CDK1, CDK2, CEBPB, CENPE, CEP55, CKS2, CLCN3, CNN3, COPS3, CPSF6, CTNNAL1, CTSC, CUL4B, CYB5B, DCXR, DDIT3, DDX19A, DDX39A, DDX3X, DFFA, DHFR, DHX9, DIAPH1, DNAJA1, DNAJB1, DNAJB6, DPP3, DPYSL2, DTL, DTYMK, DUSP1, DUT, EBNA1BP2, EBP, ECT2, EEF1E1, EGFR, EID1, EIF1AX, EIF1AY, EIF2S1, EIF3J, EIF4A2, EIF4E, EIF4E2, EIF5, EIF5B, EPAS1, EPB41L2, ESM1, EWSR1, EXOSC9, EZH2, F8A1, FDFT1, FDPS, FEN1, FGF2, FLNB, FST, FYN, GAR1, GCSH, GDF15, GINS1, GINS2, GLA, GLIPR1, GMNN, GNG11, GRN, GTF2IRD1, H2AX, H4C3, HAT1, HEXIM1, HLA-E, HMGCR, HMGN3, HNRNPA3, HNRNPD, HOXA9, HS2ST1, HSBP1, HSPA1A, HSPA1B, HSPA9, HSPH1, IDH3A, IDI1, ILF3, INSIG1, IPO7, IQCB1, IRS2, ITGB3BP, JUND, KDELR2, KIF11, KIF14, KIF18A, KIF20A, KIF23, KPNA1, KPNA2, KPNB1 (PMID 21858171)
- LAMC1, LDLR, MANF, MARS1, MCAM, MCM3, MCM4, MCM6, MED21, MEIS2, MEST, MGAT2, MIS18A, MKI67, MLLT11, MOB1A, MRPL13, MRPL16, MSH2, MSH6, MSMO1, MT1X, MT2A, MYCBP, NAB1, NASP, NBR1, NCAPD3, NCAPG, NCAPH, NCK1, NDC80, NDUFA5, NET1, NFE2L1, NIBAN1, NLE1, NMT2, NPDC1, NPIPA1, NRIP1, NSL1, NUDT21, NUP160, NUP50, NUP85, NUP88, OGT, OPA1, OPTN, ORC6, PAFAH1B1, PALLD, PAXIP1, PBK, PCLAF, PCNA, PDSS1, PGRMC2, PHB1, PHGDH, PHLDA2, PIGP, PIK3R4, PLAT, PLAUR, PLK4, PLS1, PNN, POLD3, POLE3, POLR3K, POP7, PPP1CB, PPP1R15A, PPP2R1B, PRC1, PRDM4, PRKACB, PRP4K, PRPF18, PRPS1, PSAP, PSAT1, PSMA2, PSMC2, PSMD12, PTGER4, PTP4A2, RAB1A, RAD1, RAD50, RAD51AP1, RANBP1, RB1, RBBP4, RBM25, RECQL, REEP5, RFC2, RFC3, RFC5, RNF139, RPA2, RPIA, RRM2, RYBP, SAP30, SAR1A, SARS1, SCD, SEL1L, SELENOW, SF3A3, SH3GLB1, SIVA1, SKP1, SKP2, SLC25A12, SLC3A2, SLC6A15, SLC7A5, SMARCA5, SMARCE1, SMC2, SMC3, SNRNP40, SNRPA, SNX5, SPAG5, SPARC, SPCS2, SPP1, SPTLC2, SQSTM1, SRSF10, SRSF2, SRSF3, SRSF6, SRSF7, SSR3, SSX2IP, STK17A, STMN1, SUCLA2, TCF3, TDG, TERF2, TFAM, TGIF1 (PMID 21858171)
- TGM2, TIMM17A, TIPIN, TK1, TM4SF1, TMEM158, TMX1, TOPBP1, TRAPPC4, TRHDE, TRIB3, TSPAN6, TTK, TUBA1A, TXNDC9, TXNIP, UBE2A, UBE2B, UBE2N, UBR7, UCHL5, UNG, USP1, USP46, UTP11, VCP, VDAC3, VEGFA, VPS28, VRK1, VRK2, WARS1, XPC, XPOT, ZMPSTE24, ZMYND8, ZNF207, ZWINT (PMID 21858171)
- ACKR3, ADORA2A, AMIGO2, BCL2A1, BST2, CCL20, CLGN, COXFA4L2, CXCL1, CXCL2, CXCL3, CXCL8, CXCR4, GBP1, GSDME, HILPDA, HSD11B1, IFI27, IFI44L, IFI6, IL1RN, IL23A, IL6, ISG15, ISG20, LAMB3, LY6E, MARCKS, MET, MMP10, MX1, NR4A3, PILRA, PLPP3, PTGS2, RGS4, RIGI, RIPK2, RNF19B, RSAD2, SLC7A11, SMS, SOD2, STAT4, TLR2 (PMID 19192274)
- CYP19A1 (PMID 15964185)

Piroxicam results in increased expression of mRNA:
- ADM, AK2, ARL6IP5, ASNS, BIRC5, BMP2K, CAND1, CAST, CCDC85B, CCND1, CD44, CD55, CDC6, CDCA4, CEBPG, CEP170, CHMP4A, CIZ1, CLEC2B, COQ8A, CRTC3, CSNK1A1, CXCL2, DBF4, DEGS1, DLGAP5, DNAJC9, DNMT1, DONSON, FAM111A, FANCI, FANCL, FBXO9, GINS3, HERC5, HSPA14, HSPE1, JMJD6, KIF2C, KRR1, LBR, LHFPL2, MAD2L1, MAGOH, MCM5, MDK, MINK1, MT1F, NAA15, NAP1L1, NEK9, NOLC1, NXT2, PA2G4, PACSIN2, PANK2, PBX1, PCGF2, PGLS, PHIP, POLE2, PSMC3IP, RAB8A, RACGAP1, RAD17, RNASEH1, RND3, RTN3, SH2B3, SHCBP1, SLC16A1, SLC25A13, SLC5A3, SNRPA1, SPDL1, SRSF1, STIP1, SYNCRIP, THOC2, TIMM23, TJP2, TMED7, TMPO, UBE2L3, USP16, YWHAB, ZWILCH (PMID 21858171)
- CCN1, CCN5, COL1A1, COLEC12, LXN, MXRA5, NID2, OLFML2B, PPP4R2, SLC7A8, STS, THBS2, TXNIP (PMID 19192274)
- HSPA7 (PMID 10328874)

Piroxicam results in decreased activity of protein:
- SLC22A11, SLC22A2, SLC22A6, SLC22A7, SLC22A9 (PMID 12388633)
- CYP19A1 (PMID 15964185)
- SCN5A (PMID 33617802)
- SULT1A1 (PMID 17073578)

Piroxicam results in decreased expression of protein:
- CCL20, CXCL8, IL6 (PMID 19192274)

Piroxicam affects the expression of mRNA:
- HLA-B, HLA-DMB, MR1 (PMID 25811541)

Piroxicam affects the localization of protein:
- CDKN1A (PMID 21858171)

Piroxicam affects the expression of protein:
- SELL (PMID 12147693)

Interactions in context:
- Cisplatin affects the reaction [Piroxicam results in decreased expression of AARS1 mRNA] (PMID 21858171)
- [Piroxicam co-treated with Cisplatin] results in decreased expression of ACADVL mRNA (PMID 21858171)
- Cisplatin affects the reaction [Piroxicam results in decreased expression of AKAP12 mRNA] (PMID 21858171)
- Cisplatin promotes the reaction [Piroxicam results in decreased expression of ANP32A mRNA] (PMID 21858171)
- [Piroxicam co-treated with Cisplatin] results in increased expression of ANXA10 mRNA (PMID 21858171)
- Cisplatin inhibits the reaction [Piroxicam results in decreased expression of APLP2 mRNA] (PMID 21858171)
- [Piroxicam co-treated with Cisplatin] results in decreased expression of ARC mRNA (PMID 21858171)
- Cisplatin inhibits the reaction [Piroxicam results in decreased expression of ARHGEF2 mRNA] (PMID 21858171)
- Cisplatin promotes the reaction [Piroxicam results in decreased expression of ASPM mRNA] (PMID 21858171)
- Cisplatin inhibits the reaction [Piroxicam results in decreased expression of ATF3 mRNA] (PMID 21858171)
- Cisplatin inhibits the reaction [Piroxicam results in decreased expression of ATP1B1 mRNA] (PMID 21858171)
- [Piroxicam co-treated with Cisplatin] results in increased expression of ATP5MC1 mRNA (PMID 21858171)
- Cisplatin promotes the reaction [Piroxicam results in decreased expression of AVPI1 mRNA] (PMID 21858171)
- [Piroxicam co-treated with Cisplatin] results in decreased expression of BAG6 mRNA (PMID 21858171)
- Cisplatin affects the reaction [Piroxicam results in decreased expression of BCAR3 mRNA] (PMID 21858171)
- Cisplatin promotes the reaction [Piroxicam results in decreased expression of BCCIP mRNA] (PMID 21858171)
- [Piroxicam co-treated with Cisplatin] results in decreased expression of BCLAF1 mRNA (PMID 21858171)
- Cisplatin inhibits the reaction [Piroxicam results in increased expression of BIRC5 mRNA] (PMID 21858171)
- [Piroxicam co-treated with Cisplatin] results in decreased expression of BRMS1 mRNA (PMID 21858171)
- Cisplatin affects the reaction [Piroxicam results in decreased expression of BTG1 mRNA] (PMID 21858171)
- [Piroxicam co-treated with Cisplatin] results in decreased expression of BUB1 mRNA (PMID 21858171)
- Cisplatin inhibits the reaction [Piroxicam results in decreased expression of BUB1B mRNA] (PMID 21858171)
- [Piroxicam co-treated with Cisplatin] results in decreased expression of C1D mRNA (PMID 21858171)
- Cisplatin inhibits the reaction [Piroxicam results in decreased expression of CACYBP mRNA] (PMID 21858171)
- [Piroxicam co-treated with Cisplatin] results in decreased expression of CAD mRNA (PMID 21858171)
- [Piroxicam co-treated with Cisplatin] results in increased expression of CANX mRNA (PMID 21858171)
- Cisplatin inhibits the reaction [Piroxicam results in decreased expression of CAPZA2 mRNA] (PMID 21858171)
- Cisplatin promotes the reaction [Piroxicam results in decreased expression of CCNA2 mRNA] (PMID 21858171)
- [Piroxicam co-treated with Cisplatin] results in decreased expression of CCNB1 mRNA (PMID 21858171)
- Cisplatin affects the reaction [Piroxicam results in decreased expression of CCNB2 mRNA] (PMID 21858171)
- [Piroxicam co-treated with Cisplatin] results in increased expression of CDC42 mRNA (PMID 21858171)
- Cisplatin promotes the reaction [Piroxicam results in decreased expression of CDCA3 mRNA] (PMID 21858171)
- Cisplatin inhibits the reaction [Piroxicam results in decreased expression of CDCA8 mRNA] (PMID 21858171)
- Cisplatin affects the reaction [Piroxicam results in decreased expression of CDK1 mRNA] (PMID 21858171)
- Cisplatin affects the reaction [Piroxicam results in decreased expression of CDK2 mRNA] (PMID 21858171)
- CDKN1A results in increased susceptibility to [Cisplatin co-treated with Piroxicam] (PMID 21858171)
- [Cisplatin co-treated with Piroxicam] affects the localization of CDKN1A protein (PMID 21858171)
- [Cisplatin co-treated with Piroxicam] results in decreased expression of CDKN1A protein (PMID 21858171)
- [Piroxicam co-treated with Cisplatin] results in increased expression of CDKN1A mRNA (PMID 21858171)
- [Piroxicam co-treated with Cisplatin] results in decreased expression of CDKN3 mRNA (PMID 21858171)
- Cisplatin promotes the reaction [Piroxicam results in increased expression of CEBPB mRNA] (PMID 21858171)
- Cisplatin promotes the reaction [Piroxicam results in decreased expression of CEBPG mRNA] (PMID 21858171)
- [Piroxicam co-treated with Cisplatin] results in decreased expression of CENPA mRNA (PMID 21858171)
- [Piroxicam co-treated with Cisplatin] results in decreased expression of CES2 mRNA (PMID 21858171)
- [Piroxicam co-treated with Cisplatin] results in decreased expression of CHST5 mRNA (PMID 21858171)
- Cisplatin inhibits the reaction [Piroxicam results in increased expression of CIZ1 mRNA] (PMID 21858171)
- Cisplatin promotes the reaction [Piroxicam results in decreased expression of CKS2 mRNA] (PMID 21858171)
- Cisplatin inhibits the reaction [Piroxicam results in decreased expression of CNN3 mRNA] (PMID 21858171)
- Cisplatin inhibits the reaction [Piroxicam results in increased expression of COQ8A mRNA] (PMID 21858171)
- [Piroxicam co-treated with Cisplatin] results in increased expression of CPSF1 mRNA (PMID 21858171)
- [Piroxicam co-treated with Cisplatin] results in decreased expression of CRK mRNA (PMID 21858171)
- Cisplatin inhibits the reaction [Piroxicam results in increased expression of CSNK1A1 mRNA] (PMID 21858171)
- [Piroxicam co-treated with Cisplatin] results in decreased expression of CSNK2A2 mRNA (PMID 21858171)
- [Piroxicam co-treated with Cisplatin] results in decreased expression of CYFIP2 mRNA (PMID 21858171)
- Piroxicam inhibits the reaction [Tetrachlorodibenzodioxin results in increased expression of CYP19A1 mRNA] (PMID 19147701)
- CYP2C9 gene polymorphism affects the metabolism of Piroxicam (PMID 11901091)
- CYP2C9 protein results in increased metabolism of Piroxicam (PMID 11901091, 12464242, 17681167)
- Piroxicam inhibits the reaction [CYP2C9 protein affects the metabolism of Diclofenac] (PMID 16081671)
- Cisplatin inhibits the reaction [Piroxicam results in increased expression of DBF4 mRNA] (PMID 21858171)
- [Piroxicam co-treated with Cisplatin] results in decreased expression of DDB2 mRNA (PMID 21858171)
- Cisplatin inhibits the reaction [Piroxicam results in decreased expression of DDIT3 mRNA] (PMID 21858171)
- Cisplatin promotes the reaction [Piroxicam results in decreased expression of DHFR mRNA] (PMID 21858171)
- Cisplatin inhibits the reaction [Piroxicam results in increased expression of DLGAP5 mRNA] (PMID 21858171)
- Cisplatin affects the reaction [Piroxicam results in decreased expression of DNAJA1 mRNA] (PMID 21858171)
- [Piroxicam co-treated with Cisplatin] results in increased expression of DNAJB12 mRNA (PMID 21858171)
- Cisplatin inhibits the reaction [Piroxicam results in increased expression of DNAJC9 mRNA] (PMID 21858171)
- Cisplatin promotes the reaction [Piroxicam results in increased expression of DONSON mRNA] (PMID 21858171)
- [Piroxicam co-treated with Cisplatin] results in decreased expression of DPM1 mRNA (PMID 21858171)
- Cisplatin inhibits the reaction [Piroxicam results in decreased expression of DPP3 mRNA] (PMID 21858171)
- [Piroxicam co-treated with Cisplatin] results in increased expression of DPYD mRNA (PMID 21858171)
- Cisplatin promotes the reaction [Piroxicam results in decreased expression of DTYMK mRNA] (PMID 21858171)
- Cisplatin promotes the reaction [Piroxicam results in decreased expression of DUSP1 mRNA] (PMID 21858171)
- Cisplatin inhibits the reaction [Piroxicam results in decreased expression of DUT mRNA] (PMID 21858171)
- [Piroxicam co-treated with Cisplatin] results in decreased expression of DYNC1H1 mRNA (PMID 21858171)
- Cisplatin promotes the reaction [Piroxicam results in decreased expression of ECT2 mRNA] (PMID 21858171)
- Cisplatin affects the reaction [Piroxicam results in decreased expression of EIF1AX mRNA] (PMID 21858171)
- [Piroxicam co-treated with Cisplatin] results in decreased expression of EIF4B mRNA (PMID 21858171)
- Cisplatin affects the reaction [Piroxicam results in decreased expression of EIF4E mRNA] (PMID 21858171)
- Cisplatin affects the reaction [Piroxicam results in decreased expression of EIF5B mRNA] (PMID 21858171)
- Cisplatin inhibits the reaction [Piroxicam results in decreased expression of EPB41L2 mRNA] (PMID 21858171)
- Cisplatin inhibits the reaction [Piroxicam results in decreased expression of ESM1 mRNA] (PMID 21858171)
- [Piroxicam co-treated with Cisplatin] results in increased expression of EXOC3 mRNA (PMID 21858171)
- [Piroxicam co-treated with Cisplatin] results in decreased expression of EXOSC8 mRNA (PMID 21858171)
- Cisplatin inhibits the reaction [Piroxicam results in increased expression of FBXO9 mRNA] (PMID 21858171)
- Cisplatin promotes the reaction [Piroxicam results in decreased expression of FDFT1 mRNA] (PMID 21858171)
- [Piroxicam co-treated with Cisplatin] results in decreased expression of FDXR mRNA (PMID 21858171)
- Cisplatin inhibits the reaction [Piroxicam results in decreased expression of FEN1 mRNA] (PMID 21858171)
- Cisplatin affects the reaction [Piroxicam results in decreased expression of FGF2 mRNA] (PMID 21858171)
- [Piroxicam co-treated with Cisplatin] results in decreased expression of FLII mRNA (PMID 21858171)
- [Piroxicam co-treated with Cisplatin] results in decreased expression of FOXM1 mRNA (PMID 21858171)
- Cisplatin affects the reaction [Piroxicam results in decreased expression of FST mRNA] (PMID 21858171)
- [Piroxicam co-treated with Cisplatin] results in increased expression of FUT8 mRNA (PMID 21858171)
- Cisplatin inhibits the reaction [Piroxicam results in decreased expression of GDF15 mRNA] (PMID 21858171)
- Cisplatin promotes the reaction [Piroxicam results in decreased expression of GINS1 mRNA] (PMID 21858171)
- Cisplatin affects the reaction [Piroxicam results in decreased expression of GINS2 mRNA] (PMID 21858171)
- [Piroxicam co-treated with Cisplatin] results in increased expression of GM2A mRNA (PMID 21858171)
- [Piroxicam co-treated with Cisplatin] results in increased expression of GPAA1 mRNA (PMID 21858171)
- [Piroxicam co-treated with Cisplatin] results in increased expression of GPC1 mRNA (PMID 21858171)
- Cisplatin inhibits the reaction [Piroxicam results in decreased expression of GRN mRNA] (PMID 21858171)
- [Piroxicam co-treated with Cisplatin] results in increased expression of GULP1 mRNA (PMID 21858171)
- Cisplatin inhibits the reaction [Piroxicam results in decreased expression of H4C3 mRNA] (PMID 21858171)
- Cisplatin affects the reaction [Piroxicam results in increased expression of HERC5 mRNA] (PMID 21858171)
- [Piroxicam co-treated with Cisplatin] results in increased expression of HLA-A mRNA (PMID 21858171)
- [Piroxicam co-treated with Cisplatin] results in increased expression of HLA-C mRNA (PMID 21858171)
- [Piroxicam co-treated with Cisplatin] results in increased expression of HLA-G mRNA (PMID 21858171)
- [Piroxicam co-treated with Cisplatin] results in increased expression of HMGA2 mRNA (PMID 21858171)
- Cisplatin promotes the reaction [Piroxicam results in decreased expression of HMGN3 mRNA] (PMID 21858171)
- [Piroxicam co-treated with Cisplatin] results in increased expression of HMMR mRNA (PMID 21858171)
- Cisplatin inhibits the reaction [Piroxicam results in decreased expression of HNRNPA3 mRNA] (PMID 21858171)
